2,4,5,2',4',5'-hexachlorobiphenyl
Bos taurus, Comparative Toxicogenomics Database, MeSH C014024

2,4,5,2',4',5'-hexachlorobiphenyl results in increased expression of mRNA:
- OXT, PAM (PMID 19383538)

2,4,5,2',4',5'-hexachlorobiphenyl results in increased secretion of protein:
- OXT (PMID 16780177)

Interactions in context:
- 2,4,5,2',4',5'-hexachlorobiphenyl inhibits the reaction [3,4,3',4'-tetrachlorobiphenyl results in increased expression of CYP1A1 mRNA] (PMID 21803134)
- 2,4,5,2',4',5'-hexachlorobiphenyl inhibits the reaction [3,4,5,3',4'-pentachlorobiphenyl results in increased expression of CYP1A1 mRNA] (PMID 21803134)
- 2,4,5,2',4',5'-hexachlorobiphenyl inhibits the reaction [3,4,3',4'-tetrachlorobiphenyl results in increased expression of CYP1B1 mRNA] (PMID 21803134)
- 2,4,5,2',4',5'-hexachlorobiphenyl inhibits the reaction [3,4,5,3',4'-pentachlorobiphenyl results in increased expression of CYP1B1 mRNA] (PMID 21803134)
- 2,4,5,2',4',5'-hexachlorobiphenyl inhibits the reaction [FSHB protein results in increased secretion of Estradiol] (PMID 16967098)
- 2,4,5,2',4',5'-hexachlorobiphenyl inhibits the reaction [FSHB protein results in increased secretion of Progesterone] (PMID 16967098)
- 2,4,5,2',4',5'-hexachlorobiphenyl promotes the reaction [LHB protein results in increased secretion of OXT protein] (PMID 16780177)
- Genistein inhibits the reaction [2,4,5,2',4',5'-hexachlorobiphenyl results in increased secretion of OXT protein] (PMID 16967098)
- Mifepristone inhibits the reaction [2,4,5,2',4',5'-hexachlorobiphenyl results in increased secretion of OXT protein] (PMID 16967098)

Effects on cell and tissue processes:
- 2,4,5,2',4',5'-hexachlorobiphenyl inhibits the reaction [FSHB protein affects cellular calcium ion homeostasis], in Ovary, Granulosa Cells, Cells, Cultured (PMID 24195274)
- 2,4,5,2',4',5'-hexachlorobiphenyl inhibits the reaction [LHB protein affects cellular calcium ion homeostasis], in Ovary, Corpus Luteum, Luteal Cells, Cells, Cultured (PMID 24195274)
